MNXR192744: (3E)-3-enoyl-CoA:NADP+ 4-oxidoreductase

Reaction: (2E,4Z)-2,4-Dienoyl-CoA + NADPH = NADP(+) + a (3E)-enoyl-CoA
Not balanced or not checked.
EC numbers: 1.3.1.124 (2,4-dienoyl-CoA reductase [(3E)-enoyl-CoA-producing])

The same reaction in each source database:
- KEGG R12630 ((3E)-3-enoyl-CoA:NADP+ 4-oxidoreductase): (3E)-3-Enoyl-CoA + NADP+ <=> (2E,4Z)-2,4-Dienoyl-CoA + NADPH + H+
